Organism: Mus musculus
Source: TRRUST v2
Content: regulatory links found by sentence-based text mining and checked by hand

Activated targets (7):
- Ccna1 (cyclin A1): PMID 23112860
- Cdc6 (cell division cycle 6): PMID 22871742
- Epb42 (erythrocyte membrane protein band 4.2): PMID 10395794, 14560005, 16800816
- Fcer1g (Fc receptor, IgE, high affinity I, gamma polypeptide): PMID 16522818
- Pf4 (platelet factor 4): PMID 12609849
- Sigmar1 (sigma non-opioid intracellular receptor 1): PMID 9425306
- Tfdp2 (transcription factor Dp 2): PMID 24607859

Repressed targets (3):
- Fli1 (Fli1 proto-oncogene, ETS transcription factor): PMID 23813012, 10523830
- Spi1 (Spi-1 proto-oncogene): PMID 19491391
- Zfp26 (zinc finger protein 26): PMID 22235304

Targets, direction not stated (7):
- Cga (glycoprotein hormones, alpha subunit): PMID 12193378
- Hbb-ar: PMID 22682246
- Itga2b (integrin alpha 2b): PMID 12356738
- Nfe2 (nuclear factor, erythroid derived 2): PMID 10438528
- Tal1 (T cell acute lymphocytic leukemia 1): PMID 8058326, 9786909
- Usp17la (ubiquitin specific peptidase 17-like A): PMID 10524205
- Zbtb7a (zinc finger and BTB domain containing 7a): PMID 19853566

Transcription factor: Gata1 (GATA binding protein 1)
